Ligand: Pcdha4
Organism: Mus musculus
Protein name: Protocadherin alpha-4

Receptors in cell-cell communication lists:
- Pcdha4 (Protocadherin alpha-4): listed by CellChatDB v2; PCDH signalling; cell-cell contact; PMID 35253643, 32694982
- Pcdhgb1: listed by NicheNet v1; predicted